Ddx1: innate immunity interactions
Curated in InnateDB. Organism: Mus musculus.

- Complex of 4 interactors (physical association). anti bait coimmunoprecipitation, dendritic cell, PMID 21703541
- Ddx1 physically interacts with Ddx21 (physical interaction). anti tag coimmunoprecipitation, PMID 21703541
- Ddx1 physically interacts with Dhx36 (physical interaction). anti tag coimmunoprecipitation, PMID 21703541
- Ddx1 physically interacts with Ticam1 (physical interaction). anti tag coimmunoprecipitation, PMID 21703541
- Eed interacts with Ddx1 (physical association). coimmunoprecipitation, stem cell, embryo, PMID 24457600; affinity chromatography technology, PMID 24457600